# Outer membrane protein A (ompA, UniProt P0A910)

Organism: Escherichia coli K-12

## Function
With TolR probably plays a role in maintaining the position of the peptidoglycan cell wall in the periplasm (Probable). Plays a role in resistance to environmental stress, and a role in outer membrane functionality and cell shape (PubMed:11906175, PubMed:361695). Non-covalently binds peptidoglycan (PubMed:25135663) (Probable). Acts as a porin with low permeability that allows slow penetration of small solutes (PubMed:1370823, PubMed:20004640, PubMed:21069910). A very abundant protein, there can be up to 210,000 OmpA molecules per cell (PubMed:24766808). Reconstitution in unilamellar lipid vesicles shows only about 3% of the protein is in an open conformation, which allows diffusion of L-arabinose at a rate comparable to that of OmpF porin; the pores interconvert very rarely (PubMed:7517935). Native and reconstituted protein forms ion channels with 2 conductance states of (50-80 pS) and (260-320 pS); the states are interconvertible in this study. Interconversion requires refolding of the periplasmic domain (PubMed:10636850). Small pores are converted into large pores by increasing temperature; in this model the C-terminal periplasmic domain forms 8 more beta sheets to form a larger pore (PubMed:15850404). The center of the isolated beta-barrel is polar and has a central gate (involving Glu-73, Lys-103, Glu-149 and Arg-159, sandwiched between Tyr-29, Phe-40 and Tyr-94), with no obvious passage for water or ions (PubMed:9808047) (Probable). Gating involves the Glu-73-Arg-159 salt bridge; gate opening probably involves formation of alternate salt bridges Glu-149-Arg-159 and Glu-73-Lys-103 (PubMed:17041590). Modeling suggests that non-covalent binding of OmpA (from the outer membrane) and TolR (from the inner membrane) to peptidoglycan maintains the position of the cell wall in the periplasm, holding it approximately equidistant from both the inner and outer membranes. Trimeric Lpp controls the width of the periplasm, adjusts its tilt angle to accommodate to the available space, and can compensate in part for an absence of OmpA (Probable).

## Transport
Palmitoleic acid: Extracellular Space => Cytosol (Diffusion); transporter in Membrane
Palmitic acid: Extracellular Space => Cytosol; transporter in Membrane